Relations of Homo sapiens ASAH1 in NCI Pathway Interaction Database, through Pathway Commons
Pathway Commons derived these pairs by rule from the database's reactions. Any PMIDs belong to those reactions, and may not test the pair.

ASAH1 catalyses a step that precedes the step catalysed by SPHK1 [PMID 8413613, 10463951].